brain-derived neurotrophic factor (BDNF)
Organism: Homo sapiens

Receptors in cell-cell communication lists:
BMPR 1A/1B/2: listed by Kirouac 2010